Drug: Fosfomycin tromethamine (USP)
KEGG drug D00925
Also called: Monurol (TN)

Properties:
  Formula: C3H7O4P. C4H11NO3
  Exact mass: 259.0821
  Mol weight: 259.19

Efficacy:
  Antibacterial, Cell wall biosynthesis inhibitor

Targets:
  UDP-N-acetylglucosamine 1-carboxyvinyltransferase

Pathways of the targets:
  Peptidoglycan biosynthesis (ko00550)

Interactions:
  Drug interaction

Classification:
  Anatomical Therapeutic Chemical (ATC) classification > J ANTIINFECTIVES FOR SYSTEMIC USE > J01 ANTIBACTERIALS FOR SYSTEMIC USE > J01X OTHER ANTIBACTERIALS > J01XX Other antibacterials > J01XX01 Fosfomycin
  Anatomical Therapeutic Chemical (ATC) classification > S SENSORY ORGANS > S02 OTOLOGICALS > S02A ANTIINFECTIVES > S02AA Antiinfectives > S02AA17 Fosfomycin
  USP drug classification > Antibacterials > Antibacterials, Other > Fosfomycin
  Antimicrobials > Antibacterials > Cell wall biosynthesis inhibitor, other > Other peptidoglycan biosynthesis inhibitor

Comment:
  ATC code: J01XX01 S02AA17
  Chemical structure group: DG00633
  Product (DG00633): D00925<US> D02187<JP> D02188<JP>

Cross-references:
  CAS: 78964-85-9
  PubChem: 7847988
  ChEBI: 5162
  LigandBox: D00925
  NIKKAJI: J321.566K
